Corticorelin
KEGG drug group DG01167

## Members
- D03905  Corticorelin (human) (JAN)  <JP>
- D03591  Corticorelin acetate (USAN)
- D03592  Corticorelin ovine triflutate (USAN)

## Comment
- ATC code: V04CD04
